# protein SCARECROW
KEGG ortholog K27742
Symbol: SCR

Functional classification
* KEGG Orthology (KO) > Brite Hierarchies > Protein families: genetic information processing > Transcription factors
* Transcription factors > Eukaryotic type > Other transcription factors > GRAS

Genes in model organisms
* Arabidopsis thaliana (thale cress): SCR, AT5G41920
* Oryza sativa japonica (Japanese rice): 107275603, 4343637, OsSCR1, OsSCR

References
* Cui H et al. SCARECROW, SCR-LIKE 23 and SHORT-ROOT control bundle sheath cell fate and function in Arabidopsis thaliana. Plant J 78:319-27 (2014) PMID:24517883
* Cenci A and Rouard M. Evolutionary Analyses of GRAS Transcription Factors in Angiosperms. Front Plant Sci 8:273 (2017) PMID:28303145
